Reaction: 1,2-Diacyl-sn-glycerol(14:0/16:1(9Z)) + Phosphatidylethanolamine(22:6(4Z,7Z,10Z,13Z,16Z,19Z)/16:0) = 1-22:6(4Z,7Z,10Z,13Z,16Z,19Z)-2-lysophosphatidylethanolamine + Triacylglycerol (14:0/16:1(9Z)/16:0)
Not balanced or not checked.
Compounds:
- 1,2-Diacyl-sn-glycerol(14:0/16:1(9Z)) (MNXM1091499; biggM:12dgr1401619Z)
- Phosphatidylethanolamine(22:6(4Z,7Z,10Z,13Z,16Z,19Z)/16:0) (MNXM1093912; biggM:pe226n3160)
- 1-22:6(4Z,7Z,10Z,13Z,16Z,19Z)-2-lysophosphatidylethanolamine (MNXM1091658; biggM:1agpe226)
- Triacylglycerol (14:0/16:1(9Z)/16:0) (MNXM1094159; biggM:tag1401619Z160)

The same reaction in each source database:
- BiGG: 1-22:6(4Z,7Z,10Z,13Z,16Z,19Z)-2-lysophosphatidylethanolamine + Triacylglycerol (14:0/16:1(9Z)/16:0) = 1,2-Diacyl-sn-glycerol(14:0/16:1(9Z)) + Phosphatidylethanolamine(22:6(4Z,7Z,10Z,13Z,16Z,19Z)/16:0)

Names: Phospholipid: diacylglycerol acyltransferase (14:0/16:1(9Z)/16:0)

Source identifiers: BiGG PLDAGAT_MYRS_HDE_PALM_PE_15_c
MetaNetX MNXR161753
